Organism: Mus musculus

Ligands in cell-cell communication lists:
Kitl: listed by LIANA mouse consensus

Receptor: Lrrn3
Protein name: Leucine-rich repeat neuronal protein 3